Do Genetic Polymorphisms Affect Fetal Hemoglobin (HbF) Levels in Patients With Sickle Cell Anemia Treated With Hydroxyurea? A Systematic Review and Pathway Analysis
Do Genetic Polymorphisms Affect Fetal Hemoglobin (HbF) Levels in Patients With Sickle Cell Anemia Treated With Hydroxyurea? A Systematic Review and Pathway Analysis. Rahyssa Rodrigues Sales, et al. Front Pharmacol. 2021;12:779497. PMC8814522, F4

Schematic diagram showing HbF regulation in response to HU, an HbF-inducing drug. BCL11A is a master repressor of gamma genes. The erythroid transcription factor KLF1 activates the transcription of BCL11A by binding to its promoter region. The expression of KLF1 is possibly regulated by MYB. The HBS1L-MYB intergenic region contains several trait-associated common genetic variations and a distal enhancer of MYB, promoting long-range transcription regulation by chromatin looping. SAR1A encodes a GTP-binding protein which has been reported to be associated with γ-globin expression. Variations in the candidate genes ARG1 and ARG2 are associated with HbF changes. Pharmacokinetic genes can affect absorption, distribution, and metabolism of HU.

Possible Homo sapiens genes, matched automatically to the figure's text: KLF1, HBS1L, BCL11A, MYB, ARG1, ARG2
